AK7 (Homo sapiens): relations recorded in Recon X
Pathway Commons derived these pairs by rule from the database's reactions. Any PMIDs belong to those reactions, and may not test the pair.

AK7 catalyses a step that follows the step catalysed by AACS [PMID 10843999, 12623130]; ACOT12 [PMID 238571, 2901103, 10843999, 14086739]; ACSBG2 [PMID 16868315, 17762044]; ACSL1 [PMID 1531127, 10548543, 15292367]; ACSL3 [PMID 1531127, 15292367]; ACSL4 [PMID 15292367]; ACSL5 [PMID 1531127]; ACSS2 [PMID 10843999, 12623130]; ADK [PMID 970863]; ADSL [PMID 1302001, 2004782, 16973378]; AK5 [PMID 9434148]; ALDH1A3 [PMID 11579996, 11946484]; ALDH3A1 [PMID 11579996, 11946484]; ALDH3B1 [PMID 11579996, 11946484]; ALDH3B2 [PMID 11579996, 11946484]; APRT [PMID 7056730, 14674717, 15196008]; ASNS [PMID 2564390, 2886907]; ATP6V0A1 [PMID 10224039, 12628346]; ATP6V0A2 [PMID 10224039, 12628346]; ATP6V0A4 [PMID 10224039, 12628346]; ATP6V0B [PMID 10224039, 12628346]; ATP6V0C [PMID 10224039, 12628346]; ATP6V0D1 [PMID 10224039, 12628346]; ATP6V0D2 [PMID 10224039, 12628346]; ATP6V0E1 [PMID 10224039, 12628346].
AK7 catalyses a step that follows the step catalysed by ATP6V1A [PMID 10224039, 12628346]; ATP6V1B1 [PMID 10224039, 12628346]; ATP6V1B2 [PMID 10224039, 12628346]; ATP6V1C1 [PMID 10224039, 12628346]; ATP6V1C2 [PMID 10224039, 12628346]; ATP6V1D [PMID 10224039, 12628346]; ATP6V1E1 [PMID 10224039, 12628346]; ATP6V1E2 [PMID 10224039, 12628346]; ATP6V1F [PMID 10224039, 12628346]; ATP6V1G1 [PMID 10224039, 12628346]; ATP6V1G2 [PMID 10224039, 12628346]; ATP6V1G3 [PMID 10224039, 12628346]; ATP6V1H [PMID 10224039, 12628346]; BAAT [PMID 11980911]; BPNT1 [PMID 10224133]; ENPP1 [PMID 1315502]; FAM227B [PMID 448355, 487087]; FASN [PMID 9759482, 14598172, 18406340]; GALK1 [PMID 448355, 487087]; GMPS [PMID 8089153]; GPD2 [PMID 1924964, 2009071, 2884217, 7341659, 10843999]; GUK1; HLCS; LEFTY1 [PMID 438652, 6173037, 10749848, 10884298, 15026425]; NADK.
AK7 catalyses a step that follows the step catalysed by NADSYN1 [PMID 12547821]; NME1; NME2; NME3; NME6; NUDT2 [PMID 7767787, 9479504]; NUDT5 [PMID 10567213, 10722730, 12717453]; OXSM [PMID 9759482, 14598172, 18406340]; PDE10A [PMID 8884271, 9210593, 9419816, 10725373, 10872825, 10906126 and 13 more]; PDE11A [PMID 8884271, 9210593, 9419816, 10725373, 10872825, 10906126 and 13 more]; PDE1B [PMID 8884271, 9210593, 9419816, 10725373, 10872825, 10906126 and 13 more]; PDE1C [PMID 8884271, 9210593, 9419816, 10725373, 10872825, 10906126 and 13 more]; PDE3A [PMID 8884271, 9210593, 9419816, 10725373, 10872825, 10906126 and 13 more]; PDE4A [PMID 8884271, 9210593, 9419816, 10725373, 10872825, 10906126 and 13 more]; PDE4B [PMID 8884271, 9210593, 9419816, 10725373, 10872825, 10906126 and 13 more]; PDE4D [PMID 8884271, 9210593, 9419816, 10725373, 10872825, 10906126 and 13 more]; PDE7B [PMID 8884271, 9210593, 9419816, 10725373, 10872825, 10906126 and 13 more]; PDE8B [PMID 8884271, 9210593, 9419816, 10725373, 10872825, 10906126 and 13 more]; PPCS [PMID 11923312]; PRPS1 [PMID 8253776]; PRPS2 [PMID 8253776]; PYCR1 [PMID 438652, 6173037, 10749848, 10884298, 15026425]; PYCR2 [PMID 438652, 6173037, 10749848, 10884298, 15026425]; PYCR3 [PMID 438652, 6173037, 10749848, 10884298, 15026425]; SEPHS1 [PMID 6461656, 8811175].
AK7 catalyses a step that follows the step catalysed by SGPL1 [PMID 1459, 8132483, 14598172, 18406340]; SLC27A2 [PMID 10198260, 11591435, 16357361, 16868315, 17495600, 17901542 and 1 more]; SLC27A3 [PMID 16357361, 16868315, 17495600, 17901542]; SLC27A4 [PMID 9, 2009, 10518211, 12856180, 15653672, 16357361 and 4 more]; SLC27A5 [PMID 16357361, 16868315, 17495600, 17901542]; SLC27A6 [PMID 16357361, 16868315, 17495600, 17901542]; TCIRG1 [PMID 10224039, 12628346].
AK7 catalyses a step that precedes the step catalysed by AACS [PMID 12623130]; ACSL1 [PMID 15292367]; ACSL3 [PMID 15292367]; ACSL4 [PMID 15292367]; AK5 [PMID 213049, 1657002, 8399394, 9342341, 9434148, 9593124 and 2 more]; ALDH1A3 [PMID 11579996, 11946484]; ALDH3A1 [PMID 11579996, 11946484]; ALDH3B1 [PMID 11579996, 11946484]; ALDH3B2 [PMID 11579996, 11946484]; AMPD1 [PMID 1400401, 2345176]; AMPD2 [PMID 1400401, 2345176]; AMPD3 [PMID 1400401, 2345176]; BAAT [PMID 11980911]; CMPK1 [PMID 213049, 1657002, 8399394, 9342341, 9593124, 10462544 and 2 more]; DCTD [PMID 213049, 1657002, 7642519, 7685356, 8399394, 9342341 and 2 more]; FASN [PMID 9759482, 14598172, 18406340]; GPD2 [PMID 1924964, 2009071, 2884217, 7341659, 10843999]; GUK1; LEFTY1 [PMID 438652, 6173037, 10749848, 10884298, 15026425]; NME1; NME1-NME2; NME2; NME3; NME4; NME5.
AK7 catalyses a step that precedes the step catalysed by NME6; NME7; NT5C2 [PMID 11133996]; OXSM [PMID 9759482, 14598172, 18406340]; PKLR [PMID 3126495]; PKM [PMID 1854723]; PRPS1; PRPS2; PYCR1 [PMID 438652, 6173037, 10749848, 10884298, 15026425]; PYCR2 [PMID 438652, 6173037, 10749848, 10884298, 15026425]; PYCR3 [PMID 438652, 6173037, 10749848, 10884298, 15026425]; RRM1 [PMID 14729598, 16376858]; RRM2 [PMID 14729598, 16376858]; SGPL1 [PMID 1459, 8132483, 14598172, 18406340]; SLC25A4 [PMID 14598172]; SLC27A2; TMEM54.
AK7 controls consumption of 2'-deoxycytidine [PMID 213049, 1657002, 8399394, 9342341, 9593124, 12036920]; ADP; adenosine 5'-monophosphate.
AK7 controls production of 2'-deoxycytosine 5'-monophosphate(2-) [PMID 213049, 1657002, 8399394, 9342341, 9593124, 12036920]; ADP; adenosine 5'-monophosphate.